PathWhiz transport with no transporter recorded (Drosophila melanogaster)

PS(18:0/18:1(9Z)): Endoplasmic Reticulum Membrane => Mitochondrial Inner Membrane
PE(18:0/18:1(9Z)): Endoplasmic Reticulum Membrane <=> Mitochondrial Inner Membrane
PS(18:0/18:1(11Z)): Endoplasmic Reticulum Membrane => Mitochondrial Inner Membrane
PE(18:0/18:1(11Z)): Endoplasmic Reticulum Membrane <=> Mitochondrial Inner Membrane
PS(18:0/18:2(9Z,12Z)): Endoplasmic Reticulum Membrane => Mitochondrial Inner Membrane
PE(18:0/18:2(9Z,12Z)): Endoplasmic Reticulum Membrane <=> Mitochondrial Inner Membrane
PS(18:0/18:3(9Z,12Z,15Z)): Endoplasmic Reticulum Membrane => Mitochondrial Inner Membrane
PE(18:0/18:3(9Z,12Z,15Z)): Endoplasmic Reticulum Membrane <=> Mitochondrial Inner Membrane
PS(18:0/20:1(11Z)): Endoplasmic Reticulum Membrane => Mitochondrial Inner Membrane
PE(18:0/20:1(11Z)): Endoplasmic Reticulum Membrane <=> Mitochondrial Inner Membrane
PS(18:0/20:4(5Z,8Z,11Z,14Z)): Endoplasmic Reticulum Membrane => Mitochondrial Inner Membrane
PE(18:0/20:4(5Z,8Z,11Z,14Z)): Endoplasmic Reticulum Membrane <=> Mitochondrial Inner Membrane
PS(18:0/22:0): Endoplasmic Reticulum Membrane => Mitochondrial Inner Membrane
PE(18:0/22:0): Endoplasmic Reticulum Membrane <=> Mitochondrial Inner Membrane
PS(18:1(9Z)/18:1(9Z)): Endoplasmic Reticulum Membrane => Mitochondrial Inner Membrane
PE(18:1(9Z)/18:1(9Z)): Endoplasmic Reticulum Membrane <=> Mitochondrial Inner Membrane
PS(18:1(9Z)/18:1(11Z)): Endoplasmic Reticulum Membrane => Mitochondrial Inner Membrane
PE(18:1(9Z)/18:1(11Z)): Endoplasmic Reticulum Membrane <=> Mitochondrial Inner Membrane
PS(18:1(9Z)/18:2(9Z,12Z)): Endoplasmic Reticulum Membrane => Mitochondrial Inner Membrane
PE(18:1(9Z)/18:2(9Z,12Z)): Endoplasmic Reticulum Membrane <=> Mitochondrial Inner Membrane
PS(18:1(9Z)/18:3(9Z,12Z,15Z)): Endoplasmic Reticulum Membrane => Mitochondrial Inner Membrane
PE(18:1(9Z)/18:3(9Z,12Z,15Z)): Endoplasmic Reticulum Membrane <=> Mitochondrial Inner Membrane
PS(18:1(9Z)/20:1(11Z)): Endoplasmic Reticulum Membrane => Mitochondrial Inner Membrane
PE(18:1(9Z)/20:1(11Z)): Endoplasmic Reticulum Membrane <=> Mitochondrial Inner Membrane
PS(18:1(9Z)/20:4(5Z,8Z,11Z,14Z)): Endoplasmic Reticulum Membrane => Mitochondrial Inner Membrane
PE(18:1(9Z)/20:4(5Z,8Z,11Z,14Z)): Endoplasmic Reticulum Membrane <=> Mitochondrial Inner Membrane
PS(18:1(9Z)/22:0): Endoplasmic Reticulum Membrane => Mitochondrial Inner Membrane
PE(18:1(9Z)/22:0): Endoplasmic Reticulum Membrane <=> Mitochondrial Inner Membrane
PS(18:1(11Z)/18:1(11Z)): Endoplasmic Reticulum Membrane => Mitochondrial Inner Membrane
PE(18:1(11Z)/18:1(11Z)): Endoplasmic Reticulum Membrane <=> Mitochondrial Inner Membrane
PS(18:1(11Z)/18:2(9Z,12Z)): Endoplasmic Reticulum Membrane => Mitochondrial Inner Membrane
PE(18:1(11Z)/18:2(9Z,12Z)): Endoplasmic Reticulum Membrane <=> Mitochondrial Inner Membrane
PS(18:1(11Z)/18:3(9Z,12Z,15Z)): Endoplasmic Reticulum Membrane => Mitochondrial Inner Membrane
PE(18:1(11Z)/18:3(9Z,12Z,15Z)): Endoplasmic Reticulum Membrane <=> Mitochondrial Inner Membrane
PS(18:1(11Z)/20:1(11Z)): Endoplasmic Reticulum Membrane => Mitochondrial Inner Membrane
PE(18:1(11Z)/20:1(11Z)): Endoplasmic Reticulum Membrane <=> Mitochondrial Inner Membrane
PS(18:1(11Z)/20:4(5Z,8Z,11Z,14Z)): Endoplasmic Reticulum Membrane => Mitochondrial Inner Membrane
PE(18:1(11Z)/20:4(5Z,8Z,11Z,14Z)): Endoplasmic Reticulum Membrane <=> Mitochondrial Inner Membrane
PS(18:1(11Z)/22:0): Endoplasmic Reticulum Membrane => Mitochondrial Inner Membrane
PE(18:1(11Z)/22:0): Endoplasmic Reticulum Membrane <=> Mitochondrial Inner Membrane
PS(18:2(9Z,12Z)/18:2(9Z,12Z)): Endoplasmic Reticulum Membrane => Mitochondrial Inner Membrane
PE(18:2(9Z,12Z)/18:2(9Z,12Z)): Endoplasmic Reticulum Membrane <=> Mitochondrial Inner Membrane
PS(18:2(9Z,12Z)/18:3(9Z,12Z,15Z)): Endoplasmic Reticulum Membrane => Mitochondrial Inner Membrane
PE(18:2(9Z,12Z)/18:3(9Z,12Z,15Z)): Endoplasmic Reticulum Membrane <=> Mitochondrial Inner Membrane
PS(18:2(9Z,12Z)/20:1(11Z)): Endoplasmic Reticulum Membrane => Mitochondrial Inner Membrane
PE(18:2(9Z,12Z)/20:1(11Z)): Endoplasmic Reticulum Membrane <=> Mitochondrial Inner Membrane
PS(18:2(9Z,12Z)/20:4(5Z,8Z,11Z,14Z)): Endoplasmic Reticulum Membrane => Mitochondrial Inner Membrane
PE(18:2(9Z,12Z)/20:4(5Z,8Z,11Z,14Z)): Endoplasmic Reticulum Membrane <=> Mitochondrial Inner Membrane
PS(18:2(9Z,12Z)/22:0): Endoplasmic Reticulum Membrane => Mitochondrial Inner Membrane
PE(18:2(9Z,12Z)/22:0): Endoplasmic Reticulum Membrane <=> Mitochondrial Inner Membrane
PS(18:3(9Z,12Z,15Z)/18:3(9Z,12Z,15Z)): Endoplasmic Reticulum Membrane => Mitochondrial Inner Membrane
PE(18:3(9Z,12Z,15Z)/18:3(9Z,12Z,15Z)): Endoplasmic Reticulum Membrane <=> Mitochondrial Inner Membrane
PS(18:3(9Z,12Z,15Z)/20:1(11Z)): Endoplasmic Reticulum Membrane => Mitochondrial Inner Membrane
PE(18:3(9Z,12Z,15Z)/20:1(11Z)): Endoplasmic Reticulum Membrane <=> Mitochondrial Inner Membrane
PS(18:3(9Z,12Z,15Z)/20:4(5Z,8Z,11Z,14Z)): Endoplasmic Reticulum Membrane => Mitochondrial Inner Membrane
PE(18:3(9Z,12Z,15Z)/20:4(5Z,8Z,11Z,14Z)): Endoplasmic Reticulum Membrane <=> Mitochondrial Inner Membrane
PS(18:3(9Z,12Z,15Z)/22:0): Endoplasmic Reticulum Membrane => Mitochondrial Inner Membrane
PE(18:3(9Z,12Z,15Z)/22:0): Endoplasmic Reticulum Membrane <=> Mitochondrial Inner Membrane
PS(20:1(11Z)/20:1(11Z)): Endoplasmic Reticulum Membrane => Mitochondrial Inner Membrane
PE(20:1(11Z)/20:1(11Z)): Endoplasmic Reticulum Membrane <=> Mitochondrial Inner Membrane
PS(20:1(11Z)/20:4(5Z,8Z,11Z,14Z)): Endoplasmic Reticulum Membrane => Mitochondrial Inner Membrane
PE(20:1(11Z)/20:4(5Z,8Z,11Z,14Z)): Endoplasmic Reticulum Membrane <=> Mitochondrial Inner Membrane
PS(20:1(11Z)/22:0): Endoplasmic Reticulum Membrane => Mitochondrial Inner Membrane
PE(20:1(11Z)/22:0): Endoplasmic Reticulum Membrane <=> Mitochondrial Inner Membrane
PS(20:4(5Z,8Z,11Z,14Z)/20:4(5Z,8Z,11Z,14Z)): Endoplasmic Reticulum Membrane => Mitochondrial Inner Membrane
PE(20:4(5Z,8Z,11Z,14Z)/20:4(5Z,8Z,11Z,14Z)): Endoplasmic Reticulum Membrane <=> Mitochondrial Inner Membrane
PS(20:4(5Z,8Z,11Z,14Z)/22:0): Endoplasmic Reticulum Membrane => Mitochondrial Inner Membrane
PE(20:4(5Z,8Z,11Z,14Z)/22:0): Endoplasmic Reticulum Membrane <=> Mitochondrial Inner Membrane
PS(22:0/22:0): Endoplasmic Reticulum Membrane => Mitochondrial Inner Membrane
PE(22:0/22:0): Endoplasmic Reticulum Membrane <=> Mitochondrial Inner Membrane
3 Sodium: Cytosol => Extracellular Space; 2 Potassium: Cytosol <= Extracellular Space
Water: Cytosol <=> Extracellular Space
Sodium: Extracellular Space => Cytosol; Potassium: Extracellular Space => Cytosol; 2 Chloride ion: Extracellular Space => Cytosol
Organic Anion: Cytosol => Extracellular Space
Chloride ion: Cytosol => Extracellular Space; Potassium: Cytosol => Extracellular Space
Organic Cation: Cytosol => Extracellular Space
Hydrogen carbonate: Extracellular Space => Cytosol
Hydrogen carbonate: Cytosol => Extracellular Space
Prothrombin and coagulation factors VII, IX and X: Liver => Blood Vessel
Renin: Kidney => Blood Vessel
Angiotensinogen: Liver => Blood Vessel
Insulin: Pancreas, Beta cell, Cytoplasm => Extracellular Space
[Period circadian protein homolog 1:Cryptochrome-1]: Cytoplasm => Nucleus
Acetyl-CoA: Mitochondrial Matrix <= Cytosol